Target: COG6
Organism: Homo sapiens
Identifier: Q9Y2V7
Protein name: Conserved oligomeric Golgi complex subunit 6

Regulation collected from pathway and interaction resources:
1. Binding partners, no direction known: ARHGEF5 [HuRI, IntAct; PMID 27107012, 32296183]; BCL10 [HuRI, IntAct; PMID 27107012, 32296183]; CCHCR1 [HINT, HuRI, IntAct; PMID 33961781, 27107012, 32296183]; COG4 [BioGRID, HINT; PMID 19651599, 33961781]; DTNB [HINT, HuRI; PMID 33961781]; FAM90A1 [HuRI, IntAct; PMID 27107012, 32296183]; NTAQ1 [HuRI, IntAct; PMID 27107012, 32296183]; RAB6B [HuRI, IntAct; PMID 27107012, 32296183]; SCNM1 [HuRI, IntAct; PMID 27107012, 32296183]; SNAP29 [HINT, HuRI, IntAct; PMID 33961781, 32296183]; WASHC3 [HuRI, IntAct; PMID 32296183]; ZBTB16 [HuRI, IntAct; PMID 27107012, 32296183]

Intercellular roles and location: intracellular